# ZNF318 (zinc finger protein 318)

Organism: Homo sapiens
Source: CollecTRI2
Regulator class: DNA-binding transcription factor
Content: signed links from curated resources and from text mining of abstracts (ExTRI2); counts in brackets are statements of an increase or a decrease

Repressed targets (3):
- AR (androgen receptor): ExTRI2 (0 up, 4 down); PMID 16446156, 15882980, 16469430
- IGHM (immunoglobulin heavy constant mu): ExTRI2 (1 up, 1 down); PMID 25057009
- IGHD (immunoglobulin heavy constant delta): ExTRI2 (1 up, 1 down); PMID 25057009
